Network: Dopamine metabolism in astrocyte
KEGG network element N01918, Homo sapiens
Type: Reference

[Definition]
Dopamine -- (COMT,LRTOMT) >> MAO >> ADH -> HVA

[Steps]
Step 1: Dopamine is converted or moved to HVA (Homovanillate) by (COMT,LRTOMT), then MAO (MAOA, MAOB), then ADH (ALDH3A1, ALDH3B1, ALDH3B2).

[Metabolites]
- Dopamine (C03758)
- Homovanillate (C05582)

[Genes]
- COMT; catechol-O-methyltransferase (GeneID 1312)
- LRTOMT; leucine rich transmembrane and O-methyltransferase domain containing (GeneID 220074)
- MAOA; monoamine oxidase A (GeneID 4128)
- MAOB; monoamine oxidase B (GeneID 4129)
- ALDH3A1; aldehyde dehydrogenase 3 family member A1 (GeneID 218)
- ALDH3B1; aldehyde dehydrogenase 3 family member B1 (GeneID 221)
- ALDH3B2; aldehyde dehydrogenase 3 family member B2 (GeneID 222)

[Network maps]
- Neuroactive ligand signaling (nt06544)

[Pathways]
- Tyrosine metabolism (hsa00350)
- Dopaminergic synapse (hsa04728)

[References]
- Nimgampalle M et al. Neurotransmitter systems in the etiology of major neurological disorders: Emerging insights and therapeutic implications. Ageing Res Rev 89:101994 (2023) doi:10.1016/j.arr.2023.101994
- Xu H and Yang F. The interplay of dopamine metabolism abnormalities and mitochondrial defects in the pathogenesis of schizophrenia. Transl Psychiatry 12:464 (2022) doi:10.1038/s41398-022-02233-0
